Urea degradation in Pseudomonas fluorescens (strain Pf0-1)

Class: Nitrogen metabolism

Sub-pathway: CO(2) and NH(3) from urea (urease route)
Step 1 of 1: Urease subunit gamma, gene ureA (Pfl01_0584), UniProt Q3KIS8, EC 3.5.1.5
  urea + 2 H2O + H(+) = hydrogencarbonate + 2 NH4(+) [RHEA:20557]
  Location: Cytoplasm
  Evidence for the pathway: by sequence model
Step 1 of 1: Urease subunit beta, gene ureB (Pfl01_0581), UniProt Q3KIT1, EC 3.5.1.5
  urea + 2 H2O + H(+) = hydrogencarbonate + 2 NH4(+) [RHEA:20557]
  Location: Cytoplasm
  Evidence for the pathway: by sequence model
Step 1 of 1: Urease subunit alpha, gene ureC (Pfl01_0580), UniProt Q3KIT2, EC 3.5.1.5
  urea + 2 H2O + H(+) = hydrogencarbonate + 2 NH4(+) [RHEA:20557]
  Cofactors: Ni cation
  Location: Cytoplasm
  Evidence for the pathway: by sequence model
